MNXR197311: carbonyl reductase (NADPH)

Reaction: 1-Hydroxynon-2-en-4-one + NADP(+) = H(+) + NADPH + (E)-4-oxonon-2-enal
Mass and charge balanced.
Compounds:
- 1-Hydroxynon-2-en-4-one (MNXM1368615; sabiorkM:18765), C9H16O2, charge 0, SMILES CCCCCC(=O)C=CCO
- NADP(+) (MNXM5; chebi:58349), C21H25N7O17P3, charge -3, SMILES NC(=O)C1=CC=C[N+]([C@@H]2O[C@H](COP(=O)([O-])OP(=O)([O-])OC[C@H]3O[C@@H](N4C=NC5=C4N=CN=C5N)[C@H](OP(=O)([O-])[O-])[C@@H]3O)[C@@H](O)[C@H]2O)=C1
- H(+) (MNXM1; mnx:PROTON), H, charge 1, SMILES [H+]
- NADPH (MNXM738702; chebi:57783), C21H26N7O17P3, charge -4, SMILES NC(=O)C1=CN([C@@H]2O[C@H](COP(=O)([O-])OP(=O)([O-])OC[C@H]3O[C@@H](N4C=NC5=C4N=CN=C5N)[C@H](OP(=O)([O-])[O-])[C@@H]3O)[C@@H](O)[C@H]2O)C=CC1
- (E)-4-oxonon-2-enal (MNXM7935; chebi:58972), C9H14O2, charge 0, SMILES CCCCCC(=O)/C=C/C=O
EC numbers: 1.1.1.184 (carbonyl reductase (NADPH))

The same reaction in each source database:
- SABIO-RK 6486: H+ + NADPH + 4-Oxonon-2-enal = NADP+ + 1-Hydroxynon-2-en-4-one
